UCC1 (SGD:S000004214)
Organism: Saccharomyces cerevisiae S288C
Type: Gene Ontology causal activity model

Annotated activities:
- UCC1 acts in SCF-dependent proteasomal ubiquitin-dependent protein catabolic process (input CIT2) [PMID 25982115]
- UCC1 has protein-macromolecule adaptor activity [PMID 10582239]
Other statements:
- UCC1 (contributes to ubiquitin-protein transferase activity) [PMID 10582239]
- UCC1 (part of SCF ubiquitin ligase complex) [PMID 14747994]